Category: 5p13.3
Organism: Homo sapiens
Source: CancerGeneCensus, chr band

Members (3):
- DROSHA, GOLPH3, SUB1